# small nucleolar RNA SNORD135
KEGG ortholog K28452
Symbol: SNORD135, ZL2

Genes in model organisms
- Homo sapiens (human): SNORD135
